8-Hydroxy-2'-Deoxyguanosine
Oncorhynchus mykiss, Comparative Toxicogenomics Database, MeSH D000080242

Effects on cell and tissue processes:
- Acetylcysteine inhibits the reaction [[cypermethrin results in increased cellular response to DNA damage stimulus] which results in increased abundance of 8-Hydroxy-2'-Deoxyguanosine], in Blood (PMID 30801904)
- [cypermethrin results in increased cellular response to DNA damage stimulus] which results in increased abundance of 8-Hydroxy-2'-Deoxyguanosine, in Blood (PMID 30801904)
- [3-benzoylpyridine results in increased detection of oxidative stress] which results in increased abundance of 8-Hydroxy-2'-Deoxyguanosine, in Brain (PMID 35272586)
- [3-benzoylpyridine results in increased detection of oxidative stress] which results in increased abundance of 8-Hydroxy-2'-Deoxyguanosine, in Liver (PMID 35272586)
- [3-benzoylpyridine results in increased detection of oxidative stress] which results in increased abundance of 8-Hydroxy-2'-Deoxyguanosine, in Gills (PMID 35272586)
- [3-benzoylpyridine results in increased detection of oxidative stress] which results in increased abundance of 8-Hydroxy-2'-Deoxyguanosine, in Blood (PMID 35272586)
- Acetylcysteine inhibits the reaction [[cypermethrin results in increased DNA modification] which results in increased abundance of 8-Hydroxy-2'-Deoxyguanosine], in Gills (PMID 33412942)
- Acetylcysteine inhibits the reaction [[cypermethrin results in increased DNA modification] which results in increased abundance of 8-Hydroxy-2'-Deoxyguanosine], in Liver (PMID 33412942)
- Acetylcysteine inhibits the reaction [[cypermethrin results in increased DNA modification] which results in increased abundance of 8-Hydroxy-2'-Deoxyguanosine], in Kidney (PMID 33412942)
- [cypermethrin results in increased DNA modification] which results in increased abundance of 8-Hydroxy-2'-Deoxyguanosine, in Gills (PMID 33412942)
- [cypermethrin results in increased DNA modification] which results in increased abundance of 8-Hydroxy-2'-Deoxyguanosine, in Liver (PMID 33412942)
- [cypermethrin results in increased DNA modification] which results in increased abundance of 8-Hydroxy-2'-Deoxyguanosine, in Kidney (PMID 33412942)
- [fipronil results in increased DNA modification] which results in increased abundance of 8-Hydroxy-2'-Deoxyguanosine, in Erythrocytes (PMID 33050807)
- [Linuron results in increased DNA modification] which results in increased abundance of 8-Hydroxy-2'-Deoxyguanosine, in Hepatocytes (PMID 33380213)
- [Linuron results in increased DNA modification] which results in increased abundance of 8-Hydroxy-2'-Deoxyguanosine, in Gills (PMID 33380213)
